Organism: Shewanella frigidimarina (strain NCIMB 400)

Sub-pathway: 5-amino-1-(5-phospho-D-ribosyl)imidazole-4-carboxamide from 5-amino-1-(5-phospho-D-ribosyl)imidazole-4-carboxylate
Step 1 of 2: Phosphoribosylaminoimidazole-succinocarboxamide synthase, gene purC (Sfri_3716), UniProt Q07WS1, EC 6.3.2.6
  5-amino-1-(5-phospho-D-ribosyl)imidazole-4-carboxylate + L-aspartate + ATP = (2S)-2-[5-amino-1-(5-phospho-beta-D-ribosyl)imidazole-4-carboxamido]succinate + ADP + phosphate + 2 H(+) [RHEA:22628]
  Evidence for the pathway: by sequence model

Sub-pathway: 5-formamido-1-(5-phospho-D-ribosyl)imidazole-4-carboxamide from 5-amino-1-(5-phospho-D-ribosyl)imidazole-4-carboxamide (10-formyl THF route)
Step 1 of 1: Bifunctional purine biosynthesis protein PurH, gene purH (Sfri_0493), UniProt Q088G0, EC 2.1.2.3, 3.5.4.10
  (6R)-10-formyltetrahydrofolate + 5-amino-1-(5-phospho-beta-D-ribosyl)imidazole-4-carboxamide = 5-formamido-1-(5-phospho-D-ribosyl)imidazole-4-carboxamide + (6S)-5,6,7,8-tetrahydrofolate [RHEA:22192]
  IMP + H2O = 5-formamido-1-(5-phospho-D-ribosyl)imidazole-4-carboxamide [RHEA:18445]
  Evidence for the pathway: by sequence model

Sub-pathway: IMP from 5-formamido-1-(5-phospho-D-ribosyl)imidazole-4-carboxamide
Step 1 of 1: Bifunctional purine biosynthesis protein PurH, gene purH (Sfri_0493), UniProt Q088G0, EC 2.1.2.3, 3.5.4.10
  (6R)-10-formyltetrahydrofolate + 5-amino-1-(5-phospho-beta-D-ribosyl)imidazole-4-carboxamide = 5-formamido-1-(5-phospho-D-ribosyl)imidazole-4-carboxamide + (6S)-5,6,7,8-tetrahydrofolate [RHEA:22192]
  IMP + H2O = 5-formamido-1-(5-phospho-D-ribosyl)imidazole-4-carboxamide [RHEA:18445]
  Evidence for the pathway: by sequence model

Sub-pathway: N(2)-formyl-N(1)-(5-phospho-D-ribosyl)glycinamide from N(1)-(5-phospho-D-ribosyl)glycinamide (formate route)
Step 1 of 1: Formate-dependent phosphoribosylglycinamide formyltransferase, gene purT (Sfri_3070), UniProt Q07YK6, EC 6.3.1.21
  N(1)-(5-phospho-beta-D-ribosyl)glycinamide + formate + ATP => N(2)-formyl-N(1)-(5-phospho-beta-D-ribosyl)glycinamide + ADP + phosphate + H(+) [RHEA:24829]
  Evidence for the pathway: by sequence model

Sub-pathway: 5-amino-1-(5-phospho-D-ribosyl)imidazole from N(2)-formyl-N(1)-(5-phospho-D-ribosyl)glycinamide
Step 1 of 2: Phosphoribosylformylglycinamidine synthase, gene purL (Sfri_1141), UniProt Q085S1, EC 6.3.5.3
  N(2)-formyl-N(1)-(5-phospho-beta-D-ribosyl)glycinamide + L-glutamine + ATP + H2O = 2-formamido-N(1)-(5-O-phospho-beta-D-ribosyl)acetamidine + L-glutamate + ADP + phosphate + H(+) [RHEA:17129]
  Location: Cytoplasm
  Function: Phosphoribosylformylglycinamidine synthase involved in the purines biosynthetic pathway. Catalyzes the ATP-dependent conversion of formylglycinamide ribonucleotide (FGAR) and glutamine to yield formylglycinamidine ribonucleotide (FGAM) and glutamate.
  Evidence for the pathway: by sequence model
Step 2 of 2: Phosphoribosylformylglycinamidine cyclo-ligase, gene purM (Sfri_1452), UniProt Q084L1, EC 6.3.3.1
  2-formamido-N(1)-(5-O-phospho-beta-D-ribosyl)acetamidine + ATP = 5-amino-1-(5-phospho-beta-D-ribosyl)imidazole + ADP + phosphate + H(+) [RHEA:23032]
  Location: Cytoplasm
  Evidence for the pathway: by sequence model

Pathway: IMP biosynthesis via de novo pathway (purine metabolism) in Shewanella frigidimarina (strain NCIMB 400).
